cAMP and cGMP pathways
Rate-dependent Ca2+ signalling underlying the force-frequency response in rat ventricular myocytes: a coupled electromechanical modeling study. Abhilash Krishna, et al. Theor Biol Med Model. 2013;10:54-54. PMC3848742, F2

cAMP and cGMP pathways. Reaction pathways triggered by sympathetic and parasympathetic neural stimuli invoking cAMP [] and cGMP-mediated [] modulation of various sub-cellular targets respectively. ACh-mediated effects of junctional receptor on Na+ current and background Na+ current and extrajunctional muscarinic M 2/K ACh receptor on I K,ACh (direct muscarinic pathway) and cAMP-mediated effects of β-adrenoreceptor (adrenergic pathway) and cholinergic M 2/ADC receptor (indirect muscarinic pathway) on L-type Ca2+ (I Ca,L), K+ (I K), hyperpolarization-activated (I f), and Na+/ K+ (I NaK)currents are shown ‡. Although cAMP-dependent modulation of I Ca,L and Iup are known to be PKA-mediated, we make use of a lumped cAMP term to model this influence. A similar lumped cAMP term is employed to modulate phosphorylation of PLB which in turn affects the SERCA pump. ACh triggered NO-mediated synthesis of cGMP by sGC is modeled employing a 3-state model for sGC transition based on Yang et al. []. cGMP is involved in suppressing cAMP activity via PDE. cGMP also enhances IPMCA, Ca2+ activated K+ channel (IKCa) and suppresses ICa,L, Icyt,serca via PKG (not explicitly modeled, but lumped into a cGMP term). ‡The rat ventricular cell model used in this study is however limited to Ca2+ related channel, exchanger and pumps (ICa,L, INaCa, IPMCA and Icyt,serca), while lacking exclusive Na+ or K+ related channels and transporters (as shown in Figure , Krishna et al. []). The part of the model describing cAMP-mediated pathway used in our study is highlighted (blue).
